Type: protein
Organism: Homo sapiens

Targets:
1. [this protein] up-regulates mRNA_polyadenylation (phenotype) (indirect). PMID 19224921
2. [this protein] stabilizes messenger RNA (small molecule) by chemical modification. PMID 19224921

Regulator: PAPOLA
Identifier: P51003
Protein name: Poly(A) polymerase alpha